MicroRNA-182-5p targets a network of genes involved in DNA repair
MicroRNA-182-5p targets a network of genes involved in DNA repair. Keerthana Krishnan, et al. RNA. 2013 Feb;19(2):230-242. PMC3543090, F4

Overview of biotinylated miR-182-5p pull-down-predicted targets involved in the DNA damage response pathway genes involved in different canonical pathways underlying the DNA damage response, including the G2M cell cycle checkpoint, BRCA1-dependent HR-mediated pathway, cyclins and role of cell cycle regulators, role of CHK proteins, and ATM signaling. (Dark gray) miR-182-5p targets identified by biotin pull-down. These canonical pathways were found to be significantly enriched compared with 10 random gene lists of similar size using IPA (P-value < 0.02).

Candidate Homo sapiens genes, from OCR of the figure and alias matching: RAD17, RAD1, YWHAZ, YWHAE, TP53BP1, HUS1, CDC25B, CDC25C, CREB5, MSH2, ATR, ATM, CHEK1, RBBP8, TLK2, CHEK2, BARD1, BRCA1, CDC25A, POLL, POLI, SMARCD3, HDAC3, RB1, TP53, CDK2, CDKN1A, TUBG1, ATF1, TOP2A, GADD45A, CCND1, CCNH, CDK6, CDK4, CDK7, TFDP1, CDKN1B, SKP1, CUL1, SKP2, BTRC
